Pathway figure: Reconstructed antioxidant regulation pathway of detoxifying proteins
Paper: Systematic investigation of lycopene effects in LNCaP cells by use of novel large-scale proteomic analysis software. Young Ah Goo, et al. Proteomics Clin Appl. ;1(5):513-523. PMC2926987, F3
Text mining of the figure suggests these Homo sapiens genes: MAPK8, KEAP1, NFE2L2, MAPK1, MAPK14, CREB1, MAFF, ATF4, MAFG, FOS, MAFK, JUN, TF, EPHX1, CAT, GCLC, CRYZ, POR, GSTA2, SOD1

Caption: A reconstructed antioxidant regulation pathway of detoxifying proteins. Reactive oxygen species (ROS) such as electrophiles, drugs, xenobiotics and antioxidants can trigger oxidative stress that can damage cells. The Phase II detoxification enzymes detoxify the ROS to reduce cellular stress together with other enzymes that also scavenge superoxide to protect cells. Expression of these genes is coordinately regulated through antioxidant response elements (AREs) and ARE-binding transcription factors. NF-E2-related factor 2 (Nrf2) and Nrf1 are transcription factors that bind to AREs of these genes and activate transcription. In the cytosol, Nrf2 remains inactive forming a dimer with the cytoskeletal protein Keap1. Protein kinases and Map kinases activate Nrf2 and phosphorylated Nrf2 is translocated into the nucleus. In the nucleus, Nrf2 interacts with transcription factors in the bZIP family, including CREB, ATF4 and Fos or Jun and bind to AREs to activate expression of genes involved in detoxification. Nrf2 activation of genes is counterbalanced by interacting with Maf proteins, including MafG and MafK, to maintain the oxidation level of the intracellular environment. Protein expression changes induced by lycopene treatment are indicated by red (repressed) or green (induced). Over-expression of EPHX1, SOD-1, CAT, and TF, the four lycopene induced proteins identified from our study, were illustrated by different shades of green nodes based on expression values of LNCaP cells listed in the . CAT expression represents cytosol expression from androgen-depleted LNCaP cells.
